# C3AR1 (complement C3a receptor 1)

Organism: Homo sapiens
Source: PhosphoSitePlus regulatory sites

Modified sites with a known effect (5):
- S459 phosphorylation: GILEAAFsEELTRST | function: receptor desensitization, induced; molecular association, regulation | process: transcription, inhibited | protein binding: ARRB2 (induced) | PMID 23077507
- T463 phosphorylation: AAFSEELtRSTHCPS | function: receptor desensitization, induced; molecular association, regulation | process: transcription, inhibited | protein binding: ARRB2 (induced) | PMID 23077507
- S465 phosphorylation: FSEELTRsTHCPSNN | function: receptor desensitization, induced; molecular association, regulation | process: transcription, inhibited | protein binding: ARRB2 (induced) | PMID 23077507
- T466 phosphorylation: SEELTRStHCPSNNV | function: receptor desensitization, induced; molecular association, regulation | process: transcription, inhibited | protein binding: ARRB2 (induced) | PMID 23077507
- S470 phosphorylation: TRSTHCPsNNVISER | function: receptor desensitization, induced; molecular association, regulation | process: transcription, inhibited | protein binding: ARRB2 (induced) | PMID 23077507

Protein type: GPCR, family 1; Membrane protein, integral; Membrane protein, multi-pass; Receptor, GPCR
UniProt: Q16581
